Subunit: ABO
Organism: Homo sapiens

Complexes listed under this subunit:
ABO x4 [PDB; PDB:2y7a, PDB:3u0y, PDB:3v0o, PDB:3zgf, PDB:3ioj, PDB:3v0q, PDB:5m7c, PDB:3v0n]